Pathway figure: Modulation of cellular signalling pathways and the anti-cancer actions of UC2288 in UM cells
Paper: UC2288 decreases the viability and metastatic activity of human Uveal Melanoma cells via activating the AMPK/eIF2/ATF4 ER stress axis. Janney Z Wang, et al. Eur J Pharmacol. 2026 Mar 28;1019(NA). PMC13182895, F8
Possible Homo sapiens genes, matched automatically to the figure's text: CDK2, MMP2, EIF2A, ATF4
Possible Mus musculus genes, matched automatically to the figure's text: Cdk2, Mmp2, Eif2a, Atf4

Caption: Overview of the modulation of cellular signalling pathways and the anti-cancer actions of UC2288 in UM cells.UC2288 arrests the cell cycle in S phase and modulates CDK2, cyclin E1 and A2 protein expression, impairs metastasis and decreases EMT proteins (such as E-cadherin, vimentin, MMP2 and β-catenin), promotes ROS production and activates the AMPK/eIF2/ATF4 pathway that regulates ER stress
